Candidate Homo sapiens genes, from OCR of the figure and alias matching: IGF1, BNIP3, NRF1

Caption: Role of the IGF-1 Signaling Pathway in Mitophagy. IGF-1 upregulates BNIP3 activity through activation of the PI3K/AKT signaling pathway thereby modulating the occurrence of mitophagy. Activated AKT phosphorylates GSK-3β, leading to the subsequent activation of Nrf2. The induction of BNIP3 is driven by either NRF1 or HIF-1α, which are downstream effects of Nrf2 activation. BNIP3 signaling is integral to the enhancement of mitophagy because it sustains mitochondrial dynamics and promotes autophagosome turnover. IGF-1, insulin-like growth factor 1; BNIP3, adenovirus E1B 19 kDa protein-interacting protein 3; GSK-3β, glycogen synthase kinase-3 beta; Nrf2, nuclear factor erythroid 2-related factor 2; HIF, hypoxia Inducible factor
Paper: Exploring the potential regulation of DUOX in thyroid hormone‑autophagy signaling via IGF‑1 in the skeletal muscle (Review). Andreas Adiwinata Then, et al. Biomed Rep. 2025 Mar;22(3). PMC11704872, F4
Pathway figure: The IGF-1 Signaling Pathway in Mitophagy
